Relations of Homo sapiens SPRR2D in Comparative Toxicogenomics Database, through Pathway Commons

SPRR2D is affected by 2,3,7,8-tetrachlorodibenzodioxine [PMID 23152189, 37788135]; 2,3-dimethoxynaphthalene-1,4-dione [PMID 37788135]; Arsenic [PMID 32525701]; Nicotine [PMID 23825647]; S-(1,2-dichlorovinyl)-L-cysteine [PMID 35811015]; aflatoxin B1 [PMID 27153756]; all-trans-retinoic acid [PMID 15498508]; benzo[a]pyrene [PMID 27901495]; beta-naphthoflavone [PMID 32151702, 32858204]; bis(2-chloroethyl) sulfide [PMID 25102026]; cannabidiol [PMID 33244087]; lasalocid [PMID 37788135]; lipopolysaccharide [PMID 35811015]; paracetamol [PMID 26690555]; tamibarotene [PMID 15498508].